# CYP4F3 (Cytochrome P450 4F3, Q08477, 1), Homo sapiens

Lipid metabolism enzyme curated in SwissLipids (SLP:000000422). Curated reactions: 25.

- 22-oxodocosanoate + O2 + reduced [NADPH—hemoprotein reductase] => docosanedioate + 2 H+ + H2O + oxidized [NADPH—hemoprotein reductase] [RHEA:39044]
- 22-hydroxydocosanoate + O2 + reduced [NADPH—hemoprotein reductase] => 22-oxodocosanoate + H+ + 2 H2O + oxidized [NADPH—hemoprotein reductase] [RHEA:39056]
- leukotriene B4 + O2 + reduced [NADPH—hemoprotein reductase] => 20-hydroxy-leukotriene B4 + H2O + H+ + oxidized [NADPH—hemoprotein reductase] [RHEA:22177]
- O2 + (5Z,8Z,11Z,14Z)-eicosatetraenoate + reduced-[NADPH--hemoprotein reductase] => H2O + 20-hydroxy-(5Z,8Z,11Z,14Z)-eicosatetraenoate + H+ + oxidized-[NADPH--hemoprotein reductase] [RHEA:39756]
- Lipoxin A4 + O2 + reduced-[NADPH--hemoprotein reductase] => 20-hydroxy-lipoxin A4 + H2O + H+ + oxidized-[NADPH--hemoprotein reductase] [RHEA:48649]
- Lipoxin B4 + O2 + reduced-[NADPH--hemoprotein reductase] => H2O + 20-hydroxy-lipoxin B4 + oxidized-[NADPH--hemoprotein reductase] + H+ [RHEA:48653]
- O2 + 5-hydroxy-(6E,8Z,11Z,14Z)-eicosatetraenoate + reduced-[NADPH--hemoprotein reductase] => 5,20-dihydroxy-(6E,8Z,11Z,14Z)-eicosatetraenoate + H+ + H2O + oxidized-[NADPH--hemoprotein reductase] [RHEA:48657]
- reduced-[NADPH--hemoprotein reductase] + 8-hydroxy-(5Z,9E,11Z,14Z)-eicosatetraenoate + O2 => H2O + 8,20-dihydroxy-(5Z,9E,11Z,14Z)-eicosatetraenoate + oxidized-[NADPH--hemoprotein reductase] + H+ [RHEA:48661]
- O2 + 12-hydroxy-(5Z,8Z,10E,14Z)-eicosatetraenoate + reduced-[NADPH--hemoprotein reductase] => 12,20-dihydroxy-(5Z,8Z,10E,14Z)-eicosatetraenoate + H2O + oxidized-[NADPH--hemoprotein reductase] + H+ [RHEA:48665]
- 20-hydroxy-leukotriene B4 + reduced-[NADPH--hemoprotein reductase] + O2 => 20-oxo-leukotriene B4 + 2 H2O + H+ + oxidized-[NADPH--hemoprotein reductase] [RHEA:48669]
- O2 + reduced-[NADPH--hemoprotein reductase] + 20-oxo-leukotriene B4 => 20-carboxy-leukotriene B4 + H2O + oxidized-[NADPH--hemoprotein reductase] + 2 H+ [RHEA:48673]
- O2 + reduced-[NADPH--hemoprotein reductase] + 12-hydroxyoctadecanoate => 12,18-dihydroxyoctadecanoate + H+ + H2O + oxidized-[NADPH--hemoprotein reductase] [RHEA:49377]
- reduced-[NADPH--hemoprotein reductase] + 5-HEPE + O2 => H2O + H+ + oxidized-[NADPH--hemoprotein reductase] + 5,20-di-HEPE [RHEA:49381]
- reduced-[NADPH--hemoprotein reductase] + O2 + (12R)-hydroxy-(9Z)-octadecenoate => H+ + H2O + (12R),18-dihydroxy-(9Z)-octadecenoate + oxidized-[NADPH--hemoprotein reductase] [RHEA:49385]
- O2 + (4Z,7Z,10Z,13Z,16Z,19Z)-docosahexaenoate + reduced-[NADPH--hemoprotein reductase] => oxidized-[NADPH--hemoprotein reductase] + H2O + 21-hydroxy-(4Z,7Z,10Z,13Z,16Z,19Z)-docosahexaenoate + H+ [RHEA:50089]
- (5Z,8Z,11Z)-eicosatrienoate + O2 + reduced-[NADPH--hemoprotein reductase] => 20-hydroxy-(5Z,8Z,11Z)-eicosatrienoate + H+ + H2O + oxidized-[NADPH--hemoprotein reductase] [RHEA:50165]
- (5Z,8Z,11Z,14Z,17Z)-eicosapentaenoate + O2 + reduced-[NADPH--hemoprotein reductase] => 19-hydroxy-(5Z,8Z,11Z,14Z,17Z)-eicosapentaenoate + H2O + H+ + oxidized-[NADPH--hemoprotein reductase] [RHEA:39788]
- O2 + (5Z,8Z,11Z,14Z,17Z)-eicosapentaenoate + reduced-[NADPH--hemoprotein reductase] => H2O + oxidized-[NADPH--hemoprotein reductase] + 20-hydroxy-(5Z,8Z,11Z,14Z,17Z)-eicosapentaenoate + H+ [RHEA:39792]
- reduced-[NADPH--hemoprotein reductase] + (4Z,7Z,10Z,13Z,16Z,19Z)-docosahexaenoate + O2 => H+ + oxidized-[NADPH--hemoprotein reductase] + 22-hydroxy-(4Z,7Z,10Z,13Z,16Z,19Z)-docosahexaenoate + H2O [RHEA:40156]
- 1 9,10-epoxyoctadecanoate + 1 O2 + 1 FMNH2 => 1 FMN + 1 H+ + 1 H2O + 1 18-hydroxy-9,10-epoxy-octadecanoate [RHEA:53561]
- 9,10-epoxy-(12Z)-octadecenoate + O2 + reduced [NADPH—hemoprotein reductase] => 18-hydroxy-9,10-epoxy-(12Z)-octadecenoate + H+ + H2O + oxidized [NADPH—hemoprotein reductase] [RHEA:53565]
- 12,13-epoxy-(9Z)-octadecenoate + O2 + reduced [NADPH—hemoprotein reductase] => 18-hydroxy-12,13-epoxy-(9Z)-octadecenoate + H+ + H2O + oxidized [NADPH—hemoprotein reductase] [RHEA:53569]
- 8,9-epoxy-(5Z,11Z,14Z)-eicosatrienoate + O2 + reduced [NADPH—hemoprotein reductase] => 20-hydroxy-8,9-epoxy-(5Z,11Z,14Z)-eicosatrienoate + H+ + H2O + oxidized [NADPH—hemoprotein reductase] [RHEA:53573]
- 1 11,12-epoxy-(5Z,8Z,14Z)-eicosatrienoate + 1 O2 + 1 FMNH2 => 1 FMN + 1 20-hydroxy-11,12-epoxy-(5Z,8Z,14Z)-eicosatrienoate + 1 H+ + 1 H2O [RHEA:53577]
- 1 14,15-epoxy-(5Z,8Z,11Z)-eicosatrienoate + 1 FMNH2 + 1 O2 => 1 20-hydroxy-14,15-epoxy-(5Z,8Z,11Z)-eicosatrienoate + 1 H+ + 1 FMN + 1 H2O [RHEA:53581]